Hikeshi (MGI:MGI:96738)
GO-CAM causal activity model. Organism: Mus musculus.

Annotated activities:
- Hikeshi acts causally upstream of or within lung development [mutant phenotype: PMID 16157679]
- Hikeshi acts causally upstream of or within Golgi organization [mutant phenotype: PMID 16157679]
Other statements:
- Hikeshi (located in cytoplasm (part of heart; part of club cell)) [direct assay: PMID 16157679]
- Hikeshi (located in cytoplasm (part of lung; part of club cell)) [direct assay: PMID 16157679]